Ortholog: polygalacturonan/rhamnogalacturonan transport system permease protein
KEGG ortholog K25674
Symbol: yteP

## Functional classification
  KEGG Orthology (KO) > Brite Hierarchies > Protein families: signaling and cellular processes > Transporters
  Transporters > ABC transporters, prokaryotic type > Saccharide, polyol, and lipid transporters > Polygalacturonan/rhamnogalacturonan transporter

## Genes in model organisms
  Bacillus subtilis subsp. subtilis 168: yteP

## Cross-references
  COG: COG4209
  TC: 3.A.1.1

## References
  Ferreira MJ et al. The MsmX ATPase plays a crucial role in pectin mobilization by Bacillus subtilis. PLoS One 12:e0189483 (2017) doi:10.1371/journal.pone.0189483
  Ochiai A et al. Plant cell wall degradation by saprophytic Bacillus subtilis strains: gene clusters responsible for rhamnogalacturonan depolymerization. Appl Environ Microbiol 73:3803-13 (2007) doi:10.1128/AEM.00147-07
